Myocardial Phosphodiesterases and their Role in cGMP Regulation
Myocardial Phosphodiesterases and their Role in cGMP Regulation. Brittany Dunkerly-Eyring, et al. J Cardiovasc Pharmacol. ;75(6):483-493. PMC7585454, F3

Cardiac myocyte regulation by PDE5A and PDE9A. Both enzymes are highly selective for cGMP; PDE5A hydrolyzes principally GC-1α (NO-coupled) and PDE9A GC-A (NP coupled) derived cGMP. PDE5A inhibition leads to cGK1α that in turn phosphorylates sarcomeric proteins to enhance myocardial compliance and counter adrenergic stimulated contractility, proteasome activity, reduce hypertrophic-stimulated microRNA (miRNA) changes, RGS2/4 and TRPC6 to suppress Gq-protein coupled receptors and calcineurin (Cn) signaling, and tuberous sclerosis complex 2 (TSC2) to negatively control mechanistic target of rapamycin complex 1 (mTORC1) and its downstream effects on autophagy and hypertrophic growth stimulation. PDE9A shares many of these targets, notably those converging on hypertrophic stimuli, though there are differences (e.g. no impact on miRNAs, less contractility modulation). cGK1α also confers mitochondrial protection via KATP channels. Oxidation of cGK1α by reactive oxygen species (ROS) results in a loss of function of the pathway, by oxidative changes in NOS, GC-1α, and cGK1α. This results in depressed anti- hypertrophic signaling. Other abbreviations are as in other panels.

Possible Homo sapiens genes, matched automatically to the figure's text: PDE5A, TSC1, TSC2, GCA, PDE9A, RGS2, TRPC3, TRPC6
